FW and SMD disease pathogen and plant interaction pathways
Mapping Fusarium wilt and sterility mosaic disease resistance-associated genomic regions and haplotype variants in pigeonpea. Sagar Krushnaji Rangari, et al. BMC Plant Biol. 2026;26(NA). PMC13245046, F4

FW and SMD disease pathogen and plant interaction pathways. a SMD virus infection and resistance pathway. The highly resistance genes identified in our study shown in red stars (b) The flow of infection for FW and SMD. c The plant cell showing the recognition mechanism of pathogens, primary signal transition mechanism, secondary signal transitions and activation of various resistant mechanisms. Black and blue lines showing the interaction between various components in resistance pathways. The highly resistance genes identified in our study shown in blue stars
